podophyllotoxin 7-glucopyranoside (cpd33283) in ModelSEED biochemistry

formula C28H32O13, charge 0, mass 576.553; SMILES COc1cc([C@@H]2c3cc4c(cc3[C@@H](O[C@@H]3O[C@H](CO)[C@@H](O)[C@H](O)[C@H]3O)C3COC(=O)C32)OCO4)cc(OC)c1OC; InChIKey NXVJTGLCCSFGAT-KHBXQNFESA-N

Synonyms: podophyllotoxin 7-glucoside; podophyllotoxin glucoside

MetaCyc CPD-16746

Formed in:
- UDP-glucose + Podophyllotoxin <=> UDP + H+ + podophyllotoxin 7-glucopyranoside (rxn45669)
Consumed in:
- H2O + podophyllotoxin 7-glucopyranoside => D-Glucose + Podophyllotoxin (rxn44935)